STO1 (SGD:S000004732)
GO-CAM causal activity model. Organism: Saccharomyces cerevisiae S288C.

Annotated activities:
- STO1 has mRNA binding [high throughput direct assay: PMID 23222640]
- STO1 has mRNA binding; input NAM8; input SMD1; input SMD3; input SNP1; input SNU56; input YHC1 [physical interaction: PMID 10072386]
- STO1 acts in response to osmotic stress [mutant phenotype: PMID 22072789]
- STO1 acts in nuclear-transcribed mRNA catabolic process, nonsense-mediated decay [direct assay: PMID 15753296]
- STO1 acts in mRNA splicing, via spliceosome [physical interaction: PMID 10072386]
Other statements:
- STO1 (located in nucleus) [high throughput direct assay: PMID 22842922]
- STO1 (part of commitment complex) [physical interaction: PMID 10072386]
- STO1 (part of nuclear cap binding complex) [direct assay: PMID 8811086]